Organism: Streptococcus pneumoniae serotype 4 (strain ATCC BAA-334 / TIGR4)

Member: Probable dihydroorotate dehydrogenase A (fumarate), gene pyrDA (SP_0764), UniProt Q9X9S0, EC 1.3.98.1
  (S)-dihydroorotate + fumarate = orotate + succinate [RHEA:30059]
  Cofactors: FMN
  Location: Cytoplasm

Sub-pathway: (S)-dihydroorotate from bicarbonate
Step 1 of 3: Carbamoyl phosphate synthase small chain, gene carA (SP_1276), UniProt P63733, EC 6.3.5.5
  hydrogencarbonate + L-glutamine + 2 ATP + H2O = carbamoyl phosphate + L-glutamate + 2 ADP + phosphate + 2 H(+) [RHEA:18633]
  L-glutamine + H2O = L-glutamate + NH4(+) [RHEA:15889]
  Function: Small subunit of the glutamine-dependent carbamoyl phosphate synthetase (CPSase). CPSase catalyzes the formation of carbamoyl phosphate from the ammonia moiety of glutamine, carbonate, and phosphate donated by ATP, constituting the first step of 2 biosynthetic pathways, one leading to arginine and/or urea and the other to pyrimidine nucleotides. The small subunit (glutamine amidotransferase) binds and cleaves glutamine to supply the large subunit with the substrate ammonia.
  Evidence for the pathway: by sequence model
Step 1 of 3: Carbamoyl phosphate synthase large chain, gene carB (SP_1275), UniProt Q97QE4, EC 6.3.4.16, 6.3.5.5
  hydrogencarbonate + L-glutamine + 2 ATP + H2O = carbamoyl phosphate + L-glutamate + 2 ADP + phosphate + 2 H(+) [RHEA:18633]
  hydrogencarbonate + NH4(+) + 2 ATP = carbamoyl phosphate + 2 ADP + phosphate + 2 H(+) [RHEA:18029]
  Cofactors: Mg(2+), Mn(2+)
  Evidence for the pathway: by sequence model
Step 2 of 3: Aspartate carbamoyltransferase catalytic subunit, gene pyrB (SP_1277), UniProt Q97QE2, EC 2.1.3.2
  carbamoyl phosphate + L-aspartate = N-carbamoyl-L-aspartate + phosphate + H(+) [RHEA:20013]
  Evidence for the pathway: by sequence model
Step 3 of 3: Dihydroorotase, gene pyrC (SP_1167), UniProt Q97QN4, EC 3.5.2.3
  (S)-dihydroorotate + H2O = N-carbamoyl-L-aspartate + H(+) [RHEA:24296]
  Cofactors: Zn(2+)
  Function: Catalyzes the reversible cyclization of carbamoyl aspartate to dihydroorotate.
  Evidence for the pathway: by sequence model

Sub-pathway: orotate from (S)-dihydroorotate (NAD(+) route)
Step 1 of 1: Dihydroorotate dehydrogenase B (NAD(+)), catalytic subunit, gene pyrDB (SP_0964), UniProt Q97R65, EC 1.3.1.14
  (S)-dihydroorotate + NAD(+) = orotate + NADH + H(+) [RHEA:13513]
  Cofactors: FMN
  Location: Cytoplasm
  Function: Catalyzes the conversion of dihydroorotate to orotate with NAD(+) as electron acceptor.
Step 1 of 1: Dihydroorotate dehydrogenase B (NAD(+)), electron transfer subunit, gene pyrK (SP_0963), UniProt Q97R66
  Cofactors: [2Fe-2S] cluster, FAD
  Function: Responsible for channeling the electrons from the oxidation of dihydroorotate from the FMN redox center in the PyrD type B subunit to the ultimate electron acceptor NAD(+).
  Evidence for the pathway: by sequence model

Sub-pathway: UMP from orotate
Step 1 of 2: Orotate phosphoribosyltransferase, gene pyrE (SP_0702), UniProt P0CB78, EC 2.4.2.10
  orotidine 5'-phosphate + diphosphate = orotate + 5-phospho-alpha-D-ribose 1-diphosphate [RHEA:10380]
  Cofactors: Mg(2+)
  Evidence for the pathway: by sequence model
Step 2 of 2: Orotidine 5'-phosphate decarboxylase, gene pyrF (SP_0701), UniProt P0CB75, EC 4.1.1.23
  orotidine 5'-phosphate + H(+) = UMP + CO2 [RHEA:11596]
  Function: Catalyzes the decarboxylation of orotidine 5'-monophosphate (OMP) to uridine 5'-monophosphate (UMP).
  Evidence for the pathway: by sequence model

Pathway: UMP biosynthesis via de novo pathway (pyrimidine metabolism) in Streptococcus pneumoniae serotype 4 (strain ATCC BAA-334 / TIGR4).
